MNXR171099: reaction in the MetaNetX namespace

Reaction: L-arginyl-[protein] (MNXM1090164) + formaldehyde (MNXM1364673) + CO2 (MNXM13) + succinate (MNXM25) = N(omega)-methyl-L-arginyl-[protein] (MNXM1090407) + 2-oxoglutarate (MNXM1368744) + O2 (MNXM735438)
Not balanced or not checked.
Compounds:
- L-arginyl-[protein] (MNXM1090164; rheaG:10532)
- formaldehyde (MNXM1364673; chebi:16842), CH2O, charge 0, SMILES [H]C([H])=O
- CO2 (MNXM13; chebi:16526), CO2, charge 0, SMILES O=C=O
- succinate (MNXM25; chebi:30031), C4H4O4, charge -2, SMILES O=C([O-])CCC(=O)[O-]
- N(omega)-methyl-L-arginyl-[protein] (MNXM1090407; rheaG:11990)
- 2-oxoglutarate (MNXM1368744; chebi:16810), C5H4O5, charge -2, SMILES O=C([O-])CCC(=O)C(=O)[O-]
- O2 (MNXM735438; chebi:15379), O2, charge 0, SMILES O=O

The same reaction in each source database:
- Rhea 58356: N(omega)-methyl-L-arginyl-[protein] + 2-oxoglutarate + O2 = L-arginyl-[protein] + formaldehyde + succinate + CO2
